Curated chemical-gene interactions, Comparative Toxicogenomics Database
Organism: Eisenia fetida

Effects on cell and tissue processes:
- [tebuconazole affects adenosine metabolic process] which results in decreased abundance of the compound, in Body Regions (PMID 32151865)

Compound: Adenosine Monophosphate (MeSH D000249)
